microRNA: hsa-miR-548d-3p
Species: Homo sapiens
Database: DIANA-TarBase

Experimentally supported targets (45):
ABHD13 AHRR ARID3A C5orf24 CENPI DSTYK FAM117A FBXO11 G3BP1 GINS1 GTF3C4 HIF1A INHBA IRF4 KAT6A KDELR2 LMNB1 MATR3 MMGT1 MNX1 MYB PLK4 PM20D2 POLK PRKAR1A
PSIP1 PSMD11 RBM11 REL RTL8A SENP5 SLBP SLC35E4 TACC1 TGIF2 TLNRD1 TNFRSF10B TNRC6B TRAM1 TRPS1 TULP4 UBE2D3 UBXN7 VAMP3 ZNF367
